Relations of Homo sapiens COX15 in Comparative Toxicogenomics Database, through Pathway Commons
Gene-to-gene relations here were derived automatically, often by joining two papers through a shared chemical. They need not mean that one gene acts on the other.

COX15 has its expression controlled by PON1 [PMID 21673326].
COX15 is affected by 2,3,7,8-tetrachlorodibenzodioxine [PMID 23152189]; 2-methylcholine [PMID 21179406]; Aflatoxin B2 alpha [PMID 30157460]; Arsenic Trioxide [PMID 22521957]; N(alpha)-methyl-L-tryptophan [PMID 31054353]; Resveratrol [PMID 23557933]; T-2 toxin [PMID 34581912]; atrazine [PMID 22378314]; benzo[a]pyrene [PMID 27901495]; benzo[a]pyrene diol epoxide I [PMID 20018196]; bilirubin IXalpha [PMID 20196124]; bisphenol A [PMID 33376534]; cobalt dichloride [PMID 19376846]; copper(II) sulfate [PMID 19549813, 20599845]; doxorubicin [PMID 29803840]; formaldehyde [PMID 20655997]; ivermectin [PMID 32959892]; paclitaxel [PMID 15000894]; paracetamol [PMID 21420995, 25704631]; perfluorooctanoic acid [PMID 26879310]; sarin [PMID 19522546]; sunitinib [PMID 31533062]; thimerosal [PMID 27188386]; valproic acid [PMID 23179753, 27188386, 29154799]; vorinostat [PMID 27188386].
COX15 is affected by zidovudine [PMID 16894629].